Curated chemical-gene interactions, Comparative Toxicogenomics Database
Organism: Ictalurus punctatus

Interactions in context:
- the compound inhibits the reaction [Estradiol binds to ESR1 protein] (PMID 9439733)

Compound: Mestranol (MeSH D008656)
